Engineering of global transcription factor FruR to redirect the carbon flow in Escherichia coli for enhancing l-phenylalanine biosynthesis
Engineering of global transcription factor FruR to redirect the carbon flow in Escherichia coli for enhancing l-phenylalanine biosynthesis. Minliang Chen, et al. Microb Cell Fact. 2022;21:222. PMC9609185, F6

Regulations of central metabolic pathway and aromatic amino acid synthesis by the catabolites repressor/activator, Cra (FruR), in E. coli FruRE173K mutant. The genes shown in aqua green boxes are under the control of FruR, some of which were identified by the experiments, and others were predicted by SELEX chip analyses or other prediction methods. The metabolite shown in a yellow box indicates the regulatory function of FruR is controlled by the intracellular concentration of the key metabolite, fructose-1,6-biphosphate. Green arrows indicate down-regulation, red arrows indicate up-regulation. Quantitative fold changes and corrected p-values are listed in Additional file : DataSet S2. Key genes for enzymes: Glucose-6-phosphate isomerase pgi, Fructose-1,6-bisphosphatase fbp, Phosphofructokinase pfkA, Fructose bisphosphate aldolase fbaA, Triose phosphate isomerase tpi, Glyceraldehyde 3-phosphate dehydrogenase-A gapA, Glyceraldehyde 3-phosphate dehydrogenase C gapC, Phosphoglycerate kinase pgk, Phosphoglycerate mutase M gpmM, Phosphoglycerate mutase A gpmA, Enolase eno, Pyruvate kinase I pykF, pyruvate kinase II pykA, Isocitrate lyase aceA, Malate synthase AaceB, Isocitrate dehydrogenase icd, 3-deoxy-d-arabino-heptulosonate-7-phosphate synthase aroG/aroH/aroF, 3-Dehydroquinate synthase aroB, 3-Dehydroquinate dehydratase aroD, Shikimate 5-dehydrogenase aroE, Shikimate dehydrogenase ydiB, Shikimate kinase II aroL, Shikimate kinase I aroK, 5-enolpyruvyl shikimate-3-phosphate synthase aroA, Chorismate synthase aroC, Bifunctional chorismate/prephenate dehydratase pheA/tyrA, Aromatic-amino-acid aminotransferase tyrB, Component of histidinol-phosphate aminotransferase hisC, Aspartate aminotransferase aspC
